NPC 15437
Rattus norvegicus, Comparative Toxicogenomics Database, MeSH C069701

Interactions in context:
- NPC 15437 inhibits the reaction [Capsaicin results in increased phosphorylation of CREB1 protein] (PMID 16159392)
